Compound: 4-[2,2-Dichloro-1-(4-methoxyphenyl)ethenyl]phenol
KEGG compound C14237
Also called: Monohydroxymethoxychlor olefin

## Properties
- Formula: C15H12Cl2O2
- Exact mass: 294.0214
- Mol weight: 295.1606

## Cross-references
- CAS: 75938-34-0
- PubChem: 7847047
- ChEBI: 34436
- NIKKAJI: J1.447.876K
